TRNA-queuosine biosynthesis in Acidovorax ebreus (strain TPSY) (Diaphorobacter sp. (strain TPSY))

Class: tRNA modification

Member: NADPH-dependent 7-cyano-7-deazaguanine reductase, gene queF (Dtpsy_2647), UniProt B9MDS3, EC 1.7.1.13
  7-aminomethyl-7-carbaguanine + 2 NADP(+) = 7-cyano-7-carbaguanine + 2 NADPH + 3 H(+) [RHEA:13409]
  Location: Cytoplasm
  Function: Catalyzes the NADPH-dependent reduction of 7-cyano-7-deazaguanine (preQ0) to 7-aminomethyl-7-deazaguanine (preQ1).
  Evidence for the pathway: by sequence model
Member: Queuine tRNA-ribosyltransferase, gene tgt (Dtpsy_3143), UniProt B9MGI1, EC 2.4.2.29
  7-aminomethyl-7-carbaguanine + guanosine(34) in tRNA = 7-aminomethyl-7-carbaguanosine(34) in tRNA + guanine [RHEA:24104]
  Cofactors: Zn(2+)
  Evidence for the pathway: by sequence model
